t-butyloxycarbonyl-methionyl-leucyl-phenylalanine
Homo sapiens, Comparative Toxicogenomics Database, MeSH C046832

Effects on cell and tissue processes:
- Nitric Oxide deficiency promotes the reaction [t-butyloxycarbonyl-methionyl-leucyl-phenylalanine inhibits the reaction [nitroaspirin inhibits the reaction [[lipopolysaccharide, Escherichia coli O111 B4 co-treated with IL1B protein] results in increased positive regulation of leukocyte adhesion to vascular endothelial cell]]], in Neutrophils, Human Umbilical Vein Endothelial Cells, Cells, Cultured (PMID 14762100)
- t-butyloxycarbonyl-methionyl-leucyl-phenylalanine inhibits the reaction [Aspirin inhibits the reaction [[lipopolysaccharide, Escherichia coli O111 B4 co-treated with IL1B protein] results in increased positive regulation of leukocyte adhesion to vascular endothelial cell]], in Neutrophils, Human Umbilical Vein Endothelial Cells, Cells, Cultured (PMID 14762100)
- t-butyloxycarbonyl-methionyl-leucyl-phenylalanine inhibits the reaction [nitroaspirin inhibits the reaction [[lipopolysaccharide, Escherichia coli O111 B4 co-treated with IL1B protein] results in increased positive regulation of leukocyte adhesion to vascular endothelial cell]], in Neutrophils, Human Umbilical Vein Endothelial Cells, Cells, Cultured (PMID 14762100)
